alpha-kinase
KEGG ortholog K08868
Symbol: ALPK

[Diseases]
* Hypertrophic cardiomyopathy (H00292)
* ROSAH syndrome (H02482)

[Functional classification]
* KEGG Orthology (KO) > Brite Hierarchies > Protein families: metabolism > Protein kinases
* Protein kinases > Serine/threonine kinases: Other > Alpha family [OT]

[Genes in model organisms]
* Homo sapiens (human): ALPK2, ALPK3, ALPK1
* Mus musculus (house mouse): Alpk3, Alpk2, Alpk1
* Rattus norvegicus (rat): Alpk1, Alpk3, Alpk2
* Danio rerio (zebrafish): alpk3a, alpk1, alpk3b, alpk2

[References]
* Ryazanov AG et al. Alpha-kinases: a new class of protein kinases with a novel catalytic domain. Curr Biol 9:R43-5 (1999) doi:10.1016/s0960-9822(99)80006-2
